Curated chemical-gene interactions, Comparative Toxicogenomics Database
Organism: Bos taurus

Interactions in context:
- 4-(4-(4-chloro-phenyl)thiazol-2-ylamino)phenol inhibits the reaction [VEGFA protein results in increased phosphorylation of the compound] (PMID 17065523)
- VEGFA protein results in increased phosphorylation of the compound (PMID 17065523)

Compound: Sphingosine (MeSH D013110)
